Anomaly of the insulin-signaling pathway
Integrating the metabolic and molecular circuits in diabetes, obesity and cancer: a comprehensive review. Shrikirti Anand, et al. Discov Oncol. 2024 Dec;15(NA). PMC11655924, F1

The anomaly of the insulin-signaling pathway. 1-Hyperinsulinemia favors the mitogenic branch and attenuates the metabolic branch of the insulin cascade driving proliferation for cancer cells. 2-Adipose tissue hypoxia inhibiting IRS by preventing autophosphorylation of tyrosine residue in IRS1. 3-Hyperglycemia facilitates the IR-A receptor expression favoring the formation of insulin-IGF-II heterodimer, further activating the MEK/ERK signaling

Automatic matches of the figure's words to Homo sapiens gene names (unchecked): RAF1, SOS1, GRB2, SHE, IRS1, RHEB, MTOR, TSC2, TSC1
